MNXR201989: reaction in the MetaNetX namespace

Reaction: S-adenosyl-L-homocysteine + N(7)-methyl-GDP = GDP + S-adenosyl-L-methionine
Mass and charge balanced.

The same reaction in each source database:
- Rhea 73807: GDP + S-adenosyl-L-methionine = N(7)-methyl-GDP + S-adenosyl-L-homocysteine
